A human signalling or metabolic network element (an asterisk marks a variant)

[Definition]
YopP/J -| (TRAF6+TRAF2+TAK1+TAB2)

[Steps]
1. YopP/J (yopJ) inhibits (TRAF6+TRAF2+TAK1+TAB2) (TRAF6+TRAF2+MAP3K7+TAB2).

[Perturbants]
K08598 (YopP/J)  yopJ; YopJ protease family

[Genes]
TRAF6; TNF receptor associated factor 6 (GeneID 7189)
TRAF2; TNF receptor associated factor 2 (GeneID 7186)
MAP3K7; mitogen-activated protein kinase kinase kinase 7 (GeneID 6885)
TAB2; TGF-beta activated kinase 1 (MAP3K7) binding protein 2 (GeneID 23118)

This network is Yersinia YopP/J to TLR2/4-NFKB signaling pathway.
KEGG network element N00859, Homo sapiens
Type: Pathogen

[Network maps]
TLR signaling (nt06517)
Yersinia (nt06183)

[Pathways]
Yersinia infection (hsa05135)

[Diseases]
Plague (H00297)
Yersiniosis (H00298)

[References]
Haase R et al. Yersinia outer protein P suppresses TGF-beta-activated kinase-1 activity to impair innate immune signaling in Yersinia enterocolitica-infected cells. J Immunol 175:8209-17 (2005) doi:10.4049/jimmunol.175.12.8209
Zhou H et al. Yersinia virulence factor YopJ acts as a deubiquitinase to inhibit NF-kappa B activation. J Exp Med 202:1327-32 (2005) doi:10.1084/jem.20051194
